EC 2.4.1.152: 4-galactosyl-N-acetylglucosaminide 3-alpha-L-fucosyltransferase (BRENDA) (part 1 of 6)
Synonyms: 11639FucT, alpha (1,3) fucosyltransferase, alpha (1,3)-fucosyltransferase, alpha 1,3 fucosyltransferase, alpha 1,3/4 fucosyltransferase Lewis 2, alpha 3-fucosyltransferase IX, alpha(1,3)-fucosyltransferase VII, alpha(1,3)fucosyltransferase IV, alpha(1,3)fucosyltransferase VII, alpha(1-3)fucosyltransferase, alpha-(1,3)-fucosyltransferase, alpha-(1,3)-fucosyltransferase 11, alpha-(1,3)-fucosyltransferase IXa, alpha-(1,3/1,4)-fucosyltransferase, alpha-(1,3/1,4)-FucT, alpha-1,3 FucT-VII, alpha-1,3-fucosyltransferase, alpha-1,3-fucosyltransferase 3, alpha-1,3-fucosyltransferase 9D, alpha-1,3-fucosyltransferase VI, alpha-1,3-FucT3, alpha-13-fucosyltransferase VII, alpha-3-fucosyltransferase, alpha-3-L-fucosyltransferase, alpha1,3 fucosyltransferase, alpha1,3 fucosyltransferase VII, alpha1,3 FucT-VII, alpha1,3-fucosyltransferase, alpha1,3-fucosyltransferase 4, alpha1,3-fucosyltransferase 9, alpha1,3-fucosyltransferase C, alpha1,3-fucosyltransferase IX, alpha1,3-fucosyltransferase V, alpha1,3-fucosyltransferase VI, alpha1,3-fucosyltransferase-F, alpha1,3-FucT, alpha1,3-FucTIX, alpha1,3/4-fucosyltransferase, alpha1,3/4-fucosyltransferase VI, alpha1,3FT, alpha1,3fucosyltransferase-VII, alpha1-3 fucosyltransferase, alpha1-3 fucosyltransferase-VII, alpha1-3 FucT, alpha1->3fucosyltransferase, alpha3-fucosyltransferase, alpha3-fucosyltransferase IX, alpha3-fucosyltransferase VII, alpha3-fucosyltransferase-V, alpha3-fucosyltransferase-VI, alpha3/4FucT, CEFT-3, CEFT-4, FT-IV, FT-VII, Fuc-Tb, Fuc-TV, Fuc-TXI, fucosyltransferase, fucosyltransferase 11, fucosyltransferase 4, fucosyltransferase 7, fucosyltransferase IV, fucosyltransferase IX, fucosyltransferase V, fucosyltransferase VI, fucosyltransferase VII, fucosyltransferase, guanosine diphosphofucose-glucoside alpha1-->3-, fucosyltransferase-7, fucosyltransferase-VII, fucosyltransferaseIX, FucT, FucT 9, FucT IX, FucT V, FucT-IX, FucT-VI, FucT-VII, FucT-XI, FucT7, FucT9, FucTC, FucTe, FucTVII, FUT VI, FuT-F, FUT-VI, FUT10, FUT11, FUT3, FUT4, FUT5, FUT6, FUT7, Fut9, FUT9a, FutA, galactoside 3-fucosyltransferase, galactoside 3-L-fucosyltransferase 11, GDL-L-fucose:N-acetyl-beta-D-glucosaminyl alpha-3-L-fucosyltransferase, GDP-Fuc:Galbeta1-4GlcNAc (Fuc to GlcNAc) alpha1-3 fucosyltransferase, GDP-fucose:beta-D-N-acetylglucosaminide 3-alpha-fucosyltransferase, GDP-fucose:Galbeta(1-4)GlcNAc-R alpha(1-3)fucosyltransferase, GDP-L-fucose:1,4-beta-D-galactosyl-N-acetyl-D-galactosaminyl-R 3-L-fucosyltransferase, guanosine diphosphofucose glucoside alpha1->3fucosyltransferase, Lewis type alpha1,3-FucT, lewis-negative alpha-3-fucosyltransferase, LEwis-type alpha1,3-fucosyltransferase, More, plasma alpha-3-fucosyltransferase, rat fucosyltransferase VII, rFuc-TVII, rFUT7, sFUT9, UA948FucT, zebrafisha1-3fucosyltrasferase 1, zFT1
MetaCyc pathways: ABH and Lewis epitopes biosynthesis from type 2 precursor disaccharide; H. pylori 26695 O-antigen biosynthesis; biosynthesis of Lewis epitopes (H. pylori)
KEGG pathways: Glycosphingolipid biosynthesis - globo and isoglobo series; Glycosphingolipid biosynthesis - lacto and neolacto series

Protein:
- Homo sapiens, Schistosoma mansoni, Caenorhabditis elegans, Rattus norvegicus, Lymnaea stagnalis, Macaca mulatta, Bos taurus, Cricetulus griseus, Mus musculus, Helicobacter pylori, Helicobacter pylori NCTC11639, Helicobacter pylori UA948, Danio rerio, Bacteroides fragilis, Bacteroides fragilis NCTC 9343, Lotus japonicus [Foster 1991, Sarnesto 1992, Murray 1996, DeBose-Boyd 1996, DeBose-Boyd 1998, Karaivanova 1996, Mulder 1996, Legault 1995, Holmes 2000, Dupuy 2002, Dupuy 1999, Johnson 1985, Johnson 1982, Prieels 1977, Kannagi 2002a, Kannagi 2002b, Hada 1995, Johnson 1995, Robinson 1994, Holmes 1995, Easton 1993, Candelier 1993, Jezequel-Cuer 1993, Bryan 2004, Kawar 2005]
- further papers [Miyashiro 2005, Miyashiro 2004, Niittymaki 2006, Satoh 2005, Azuma 2007, Laeubli 2006, Salo 2005, Hiraoka 2007, Piccio 2005, Ma 2006, Münster 2006, Brito 2007a, Nguyen 2007, Moriguchi 2007, Ahsen 2008, Maeda 2008, Wang 2007, Lin 2008, Gitlin 2009, Stacke 2010, Norden 2009, Wang 2008, Ponnampalam 2008, Guo 2012, Seelhorst 2013]
- further papers [Li 2010, Choi 2016a, Lee 2013, Mickum 2016, Kumar 2013, Ebel 2014, Li 2018, Zhang 2018, Pedersen 2017]
- enzyme is produced by infection of Trichoplusia ni cells with recombinant baculovirus; Homo sapiens [Hood 1998]
- fucosyltransferase V; Homo sapiens [Vo 1998]
- fusion protein: protein A coupled to the catalytic domain of FucT-V; Homo sapiens [Johnson 1981]
- gene FUT11; Homo sapiens [Groux-Degroote 2008]
- recombinant enzyme; Homo sapiens [Galan 2004]
- recombinant enzyme expressed in Sf-9 cells via baculovirus infection; Homo sapiens [Britten 1997]
- fucT (O30511); Helicobacter pylori [Jung 2019, Bai 2019, Seelhorst 2015]
- FucTA (Q9NJ24); Schistosoma mansoni [Trottein 2000]
- fucTC (Q05GU1); Apis mellifera [Rendic 2007a]
- fucTC (Q05GU1) (honey-bee); Apis mellifera [Rendic 2007b]
- fut3.L (Q6WNG3); Xenopus laevis [Petit 2006]
- FUT4 (P22083); Homo sapiens [Yang 2007, Yang 2013]
- Fut4 (Q11127), Fut7 (Q11131); Mus musculus [Satoh 2005]
- FUT5 (P56433), FUT6 (P56434); Pan troglodytes [Costache 1997]
- FUT5 (Q11128); Homo sapiens [Weston 1992a]
- FUT6 (P51993); Homo sapiens [Weston 1992b]
- FUT6 (P51993), FUT5 (Q11128); Homo sapiens [Cameron 1995]
- FUT7 (A1XCQ0); Bos taurus [Laporte 2012]
- FUT7 (Q11130), FUT9 (Q9Y231); Homo sapiens [Seelhorst 2015]
- Fut7 (Q11131); Mus musculus [Smith 1996]
- fut7 (Q49ME6); Xenopus tropicalis [Petit 2006]
- Fut7 (Q712G6); Rattus norvegicus [Niittymaki 2005]
- FUT9 (Q5Q0U2); Homo sapiens [Brito 2007b, Brito 2008]
- fut9a (Q6EV15); Tetraodon nigroviridis [Rouwendal 2009]
- fut9d (Q2VU44), fut7 (Q32WF4); Danio rerio [Petit 2006]
- fut9d1 (Q2KQ71), pofut4 (Q70AG8), fut9c (Q70AG9), fut9b (Q70AH0), fut9a (Q70AH1), fut7b (Q70AH2), fut7a (Q70AH3), fut4 (Q70AH4); Takifugu rubripes [Petit 2006]
- HP_0379 (O25142); Helicobacter pylori, Helicobacter pylori 26695 [Choi 2016b]
- HP_0651 (O25366); Helicobacter pylori [Wang 2009]
- POFUT4 (Q495W5); Homo sapiens [Petit 2006]
- Q49ME5; Ambystoma tigrinum [Petit 2006]
- Q8UVZ3; Gallus gallus [Petit 2006]

Natural substrates and products:
- Fuc-TVII participates in the generation of alpha(1,3)fucosylated ligands for L-selectin, evidence for a role for this enzyme in E- and P-selectin ligand expression in leukocytes; Mus musculus [Smith 1996]
- FucT-VI is involved in the biosynthesis of nonsialylated Lewis X, i.e. Lex, antigen, FucT VII is essential for biosynthesis of the carbohydrate antigen sialyl Lewis X, i.e. sLex, in leukocytes, FucT VII and FucT IV are essential for biosynthesis of selectin binding ligands in T-cells; Homo sapiens [Miyashiro 2004]
- enzyme is involved in the expression of the sialyl-LewisX determinant, a ligand for E- and P-selectin; Homo sapiens [Easton 1993]
- evolution of vertebrate alpha-1,3/4-fucosyltransferases; Takifugu rubripes, Danio rerio, Xenopus laevis, Xenopus tropicalis, Ambystoma tigrinum, Gallus gallus, Homo sapiens [Petit 2006]
- recombinant alpha1,3FucT-VII acts as a potential antiapoptotic factor in H7721 cells after induction of apoptosis by UV irradiation, overview; Homo sapiens [Wang 2007]
- the alpha3-fucosyltransferase IX, FUT9, catalyses the transfer of fucose in an alpha3 linkage onto terminal type II Galbeta4GlcNAc acceptors, the final step in the biosynthesis of the Lewisx epitope, in neurons, overview; Homo sapiens [Brito 2008]
- the enzyme is involved in the biosynthesis of the E-selectin ligand, sialyl-Lewis X. Catalyzes the transfer of fucose from GDP-beta-fucose to alpha-2,3 sialylated substrates; Homo sapiens [Cameron 1995, Weston 1992b]
- the final step in the biosynthesis of Lex is catalyzed by alpha3-fucosyltransferases with different specificites, which add a fucose residue to type II-based oligosaccharide chains, the alpha3-FUT activity in NT2 cells is the result of combined activities of FUT4 ad FUT9 whereas in NT2N cells only FUT9 participatein the Lex biosynthesis, overview; Homo sapiens [Brito 2007b]
- the gene is capable of directing expression of the Lewis x Galbeta(1,4)(Fucalpha(1,3))GlcNAc, sialyl Lewis x NeuNAcalpha(2,3)Galbeta(1,4)(Fucalpha(1,3))GlcNAc, and difucosyl sialyl Lewis x NeuNAcalpha(2,3)Galbeta(1,4)(Fucalpha(1,3))GlcNAcbeta(1,3)Galbeta(1,4)(Fucalpha(1,3))GlcNAc epitopes; Homo sapiens [Weston 1992b]
- the hepatocellular enzyme is involved in the synthesis of sialosyl LeX determinants on cirrhotic alpha1AGP; Homo sapiens [Jezequel-Cuer 1993]
- the natural substrate of FucTVII is a glycoprotein carrying 3'SLN-terminated polylactoseamine chains, FucTVII activity is required for synthesis of the sialyl-Lewis X glycoepitopes on the E- and P-selectin ligands, necessary for lymphocyte migration into the skin; Homo sapiens [Ahsen 2008]
- GDP-beta-fucose + alpha2,3-sialyl N-acetyllactosaminyl-R -> GDP + alpha1,3-fucosyl-alpha2,3-sialyl-N-acetyllactosaminyl-R (FucT-VII and FucT-IV); Homo sapiens [Miyashiro 2004]
- GDP-beta-L-fucose + asialo-erythropoietin -> ? (wild-type FUT9 efficiently fucosylates di-, tri- and tetraantennary N-glycans from asialoEPO); Homo sapiens [Brito 2008]
- GDP-beta-L-fucose + beta-D-galactosyl-(1->4)-N-acetyl-D-glucosaminyl-R -> GDP + beta-D-galactosyl-(1->4)-[alpha-L-fucosyl-(1->3)]-N-acetyl-beta-D-glucosaminyl-R; Schistosoma mansoni [Mickum 2016]
- GDP-beta-L-fucose + N-acetyllactosamine -> GDP + L-Fuc-alpha-(1->3)-[D-Gal-beta(1->4)]-D-GlcNac; Homo sapiens, Bacteroides fragilis, Bacteroides fragilis NCTC 9343 [Seelhorst 2013, Lee 2013]
- GDP-beta-L-fucose + Neu5Acalpha-(2,3)-Galbeta-(1,4)-GlcNAcbeta-R -> GDP + Neu5Acalpha-(2,3)-Galbeta-(1,4)-[Fucalpha-(1,3)]-GlcNAcbeta-R (the last step in sLex epitope formation is catalyzed byalpha(1,3)-fucosyltransferase VII, i.e. FucTVII, which transfers a fucosyl moiety from GDP-fucose to the core oligosaccharide structures, overview; product: i.e. antigen sLex); Homo sapiens [Ahsen 2008]
- GDP-beta-L-fucose + NeuAcalpha(2,3)-Galbeta(1,4)-GlcNAc-R -> GDP + NeuAcalpha(2,3)-Galbeta(1,4)[Fucalpha1-3]-GlcNAc-R (sialyl-Lewisx terminal structure); Homo sapiens [Groux-Degroote 2008]
- GDP-beta-L-fucose + NeuAcalpha(2,3)-Galbeta(1,4)[SO3H-6]-GlcNAc-R -> GDP + NeuAcalpha(2,3)-Galbeta(1,4)[Fucalpha1-3][SO3H-6]-GlcNAc-R (sialyl-Lewisx terminal structure); Homo sapiens [Groux-Degroote 2008]

References:
[Foster 1991] Foster, C.S.; Gillies, D.R.B.; Glick, M.C. Purification and characterization of GDP-L-Fuc-N-acetyl-beta-D-glucosaminide alpha1,3 fucosyltransferase from human neuroblastoma cells. Unusual substrate specificities of the tumor enzyme (1991), J. Biol. Chem., 266, 3526-3531.
[Sarnesto 1992] Sarnesto, A.; Kohlin, T.; Hindsgaul, O.; Vogele, K.; Blaszczyk-Thurin, M.; Thurin, J. Purification of the beta-N-acetylglucosaminide alpha 1,3-fucosyltransferase from human serum (1992), J. Biol. Chem., 267, 2745-2752.
[Murray 1996] Murray, B.W.; Takayama, S.; Schultz, J.; Wong, C.H. Mechanism and specificity of human alpha-1,3-fucosyltransferase V (1996), Biochemistry, 35, 11183-11195.
[DeBose-Boyd 1996] DeBose-Boyd, R.A.; Nyame, A.K.; Cummings, R.D. Schistosoma mansoni: characterization of an alpha 1-3 fucosyltransferase in adult parasites (1996), Exp. Parasitol., 82, 1-10.
[DeBose-Boyd 1998] DeBose-Boyd, R.A.; Nyame, A.K.; Cummings, R.D. Molecular cloning and characterization of an alpha1,3 fucosyltransferase, CEFT-1, from Caenorhabditis elegans (1998), Glycobiology, 8, 905-917.
[Karaivanova 1996] Karaivanova, V.; Mookerjea, S.; Hunt, D.; Nagpurkar, A. Characterization and purification of fucosyltransferases from the cytosol of rat colon (1996), Int. J. Biochem. Cell Biol., 28, 165-174.
[Mulder 1996] Mulder, H.; Schachter, H.; Thomas, J.R.; Halkes, K.M.; Kamerling, J.P.; Vliegenthart, J.F. Identification of a GDP-Fuc:Gal beta 1-3GalNAc-R (Fuc to Gal) alpha 1-2 fucosyltransferase and a GDP-Fuc:Gal beta 1-4GlcNAc (Fuc to GlcNAc) alpha 1-3 fucosyltransferase in connective tissue of the snail Lymnaea stagnalis (1996), Glycoconjugate J., 13, 107-113.
[Legault 1995] Legault, D.J.; Kelly, R.J.; Natsuka, Y.; Lowe, J.B. Human alpha(1,3/1,4)-fucosyltransferases discriminate between different oligosaccharide acceptor substrates through a discrete peptide fragment (1995), J. Biol. Chem., 270, 20987-20996.
[Holmes 2000] Holmes, E.H.; Yen, T.Y.; Thomas, S.; Joshi, R.; Nguyen, A.; Long, T.; Gallet, F.; Maftah, A.; Julien, R.; Macher, B.A. Human alpha1,3/4 fucosyltransferases. Characterization of highly conserved cysteine residues and N-linked glycosylation sites (2000), J. Biol. Chem., 275, 24237-24245.
[Dupuy 2002] Dupuy, F.; Germot, A.; Marenda, M.; Oriol, R.; Blancher, A.; Julien, R.; Maftah, A. alpha1,4-Fucosyltransferase activity: a significant function in the primate lineage has appeared twice independently (2002), Mol. Biol. Evol., 19, 815-824.
[Weston 1992a] Weston, B.W.; Nair, R.P.; Larsen, R.D.; Lowe, J.B. Isolation of a novel human alpha (1,3)fucosyltransferase gene and molecular comparison to the human Lewis blood group alpha (1,3/1,4)fucosyltransferase gene. Syntenic, homologous, nonallelic genes encoding enzymes with distinct acceptor substrate specificities (1992), J. Biol. Chem., 267, 4152-4160.
[Vo 1998] Vo, L.; Lee, S.; Marcinko, M.C.; Holmes, E.H.; Macher, B.A. Human alpha1,3/4-fucosyltransferases II. A single amino acid at the COOH terminus of FucT III and V alters their kinetic properties (1998), J. Biol. Chem., 273, 25250-25255.
[Dupuy 1999] Dupuy, F.; Petit, J.M.; Mollicone, R.; Oriol, R.; Julien, R.; Maftah, A. A single amino acid in the hypervariable stem domain of vertebrate alpha1,3/1,4-fucosyltransferases determines the type 1/type 2 transfer. Characterization of acceptor substrate specificity of the Lewis enzyme by site-directed mutagenesis (1999), J. Biol. Chem., 274, 12257-12262.
[Costache 1997] Costache, M.; Apoil, P.A.; Cailleau, A.; Elmgren, A.; Larson, G.; Henry, S.; Blancher, A.; Iordachescu, D.; Oriol, R.; Mollicone, R. Evolution of fucosyltransferase genes in vertebrates (1997), J. Biol. Chem., 272, 29721-29728.
[Cameron 1995] Cameron, H.S.; Szczepaniak, D.; Weston, B.W. Expression of human chromosome 19p alpha(1,3)-fucosyltransferase genes in normal tissues. Alternative splicing, polyadenylation, and isoforms (1995), J. Biol. Chem., 270, 20112-20122.
[Johnson 1981] Johnson, P.H.; Yates, A.D.; Watkins, W.M. Human salivary fucosyltransferases: evidence for two distinct alpha-3-L-fucosyltransferase activities one or which is associated with the Lewis blood group Le gene (1981), Biochem. Biophys. Res. Commun., 100, 1611-1618.
[Johnson 1985] Johnson, P.H.; Watkins, W.M. Sialyl compounds as acceptor substrates for human alpha-3- and alpha-3/4-L-fucosyltransferases (1985), Biochem. Soc. Trans., 13, 1119-1120.
[Johnson 1982] Johnson, P.H.; Watkins, W.M. Separation of an alpha3-L-fucosyltransferase from the blood-group-Le-gene specified alpha-3/4-L-fucosyltransferase in human milk (1982), Biochem. Soc. Trans., 10, 445-446.
[Prieels 1977] Prieels, J.P.; Beyers, T.; Hill, R.L. Human milk fucosyltransferase (1977), Biochem. Soc. Trans., 5, 838-839.
[Kannagi 2002a] Kannagi, R. alpha3-Fucosyltransferase-VI (FUT6) (2002), Handbook of Glycosyltransferases and Related Genes; (Taniguchi, N. ; Honk, K. ; Fukuda, M. , eds. ), , 237-245.
[Kannagi 2002b] Kannagi, R. alpha3-Fucosyltransferase-V (FUT5) (2002), Handbook of Glycosyltransferases and Related Genes; (Taniguchi, N. ; Honk, K. ; Fukuda, M. eds.), , 232-236.
[Hood 1998] Hood, C.M.; Kelly, V.A.; Bird, M.I.; Britten, C.J. Measurement of alpha(1-3)fucosyltransferase activity using scintillation proximity (1998), Anal. Biochem., 255, 8-12.
[Britten 1997] Britten, C.J.; Bird, M.I. Chemical modification of an alpha3-fucosyltransferase; definition of amino acid residues essential for enzyme activity (1997), Biochim. Biophys. Acta, 1334, 57-64.
[Hada 1995] Hada, T.; Fukui, K.; Ohno, M.; Akamatsu, S.; Yazawa, S.; Enomoto, K.; Yamaguchi, K.; Matsuda, Y.; Amuro, Y.; et al. Increased plasma alpha-(1->3)-L-fucosyltransferase activities in patients with hepatocellular carcinoma (1995), Glycoconjugate J., 12, 627-631.
[Johnson 1995] Johnson, P.H.; Donald, A.S.; Clarke, J.L.; Watkins, W.M. Purification, properties and possible gene assignment of an alpha 1,3-fucosyltransferase expressed in human liver (1995), Glycoconjugate J., 12, 879-893.
[Robinson 1994] Robinson, N.E.; de Vries, T.; Davis, R.E.; Stults, C.L.M.; Watson, S.R.; van den Eijnden, D.H.; Macher, B.A. Expression of fucosylated antigens and alpha1,3 fucosyltransferases in human leukemia cell lines (1994), Glycobiology, 4, 317-326.
[Holmes 1995] Holmes, E.H.; Xu, Z.; Sherwood, A.L.; Macher, B.A. Structure-function analysis of human alpha1->3fucosyltransferases. A GDP-fucose-protected, N-ethylmaleimide-sensitive site in FucT-III and FucT-V corresponds to Ser178 in FucT-IV (1995), J. Biol. Chem., 270, 8145-8151.
[Easton 1993] Easton, E.W.; Schiphorst, W.E.; van Drunen, E.; van der Schoot, C.E.; van den Eijnden, D.H. Human myeloid alpha 3-fucosyltransferase is involved in the expression of the sialyl-Lewis(x) determinant, a ligand for E- and P-selectin (1993), Blood, 81, 2978-2986.
[Candelier 1993] Candelier, J.J.; Mollicone, R.; Mennesson, B.; Bergemer, A.M.; Henry, S.; Coullin, P.; Oriol, R. alpha-3-Fucosyltransferases and their glycoconjugate antigen products in the developing human kidney (1993), Lab. Invest., 69, 449-459.
[Jezequel-Cuer 1993] Jezequel-Cuer, M.; N'Guyen-Cong, H.; Biou, D.; Durand, G. Oligosaccharide specificity of normal human hepatocyte alpha1-3 fucosyltransferase (1993), Biochim. Biophys. Acta, 1157, 252-258.
[Smith 1996] Smith, P.L.; Gersten, K.M.; Petryniak, B.; Kelly, R.J.; Rogers, C.; Natsuka, Y.; Alford, J.A., 3rd; Scheidegger, E.P.; Natsuka, S.; Lowe, J.B. Expression of the alpha(1,3)fucosyltransferase Fuc-TVII in lymphoid aggregate high endothelial venules correlates with expression of L-selectin ligands (1996), J. Biol. Chem., 271, 8250-8259.
[Weston 1992b] Weston, B.W.; Smith, P.L.; Kelly, R.J.; Lowe, J.B. Molecular cloning of a fourth member of a human alpha(1,3) fucosyltransferase gene family. Multiple homologous sequences that determine expression of the Lewis x, sialyl Lewis x, and difucosyl sialyl Lewis x epitopes (1992), J. Biol. Chem., 267, 24575-24584.
[Trottein 2000] Trottein, F.; Mollicone, R.; Fontaine, J.; de Mendonca, R.; Piller, F.; Pierce, R.; Oriol, R.; Capron, M. Molecular cloning of a putative alpha3-fucosyltransferase from Schistosoma mansoni (2000), Mol. Biochem. Parasitol., 107, 279-287.
[Galan 2004] Galan, M.C.; Dodson, C.S.; Venot, A.P.; Boons, G.J. Glycosyltransferase activity can be selectively modulated by chemical modifications of acceptor substrates (2004), Bioorg. Med. Chem. Lett., 14, 2205-2208.
[Bryan 2004] Bryan, M.C.; Lee, L.V.; Wong, C.H. High-throughput identification of fucosyltransferase inhibitors using carbohydrate microarrays (2004), Bioorg. Med. Chem. Lett., 14, 3185-3188.
[Kawar 2005] Kawar, Z.S.; Haslam, S.M.; Morris, H.R.; Dell, A.; Cummings, R.D. Novel poly-GalNAcbeta1-4GlcNAc (LacdiNAc) and fucosylated poly-LacdiNAc N-glycans from mammalian cells expressing beta1,4-N-acetylgalactosaminyltransferase and alpha1,3-fucosyltransferase (2005), J. Biol. Chem., 280, 12810-12819.
[Miyashiro 2005] Miyashiro, M.; Furuya, S.; Sugita, T. A high-throughput screening system for alpha1-3 fucosyltransferase-VII inhibitor utilizing scintillation proximity assay (2005), Anal. Biochem., 338, 168-170.
[Niittymaki 2005] Niittymaki, J.; Mattila, P.; Renkonen, R. Cloning and expression of rat fucosyltransferase VII at sites of inflammation (2005), Apmis, 113, 613-620.
[Miyashiro 2004] Miyashiro, M.; Furuya, S.; Sugita, T. Development of a sensitive separation and quantification method for sialyl Lewis X and Lewis X involving anion-exchange chromatography: biochemical characterization of alpha1-3 fucosyltransferase-VII (2004), J. Biochem., 136, 723-731.
[Niittymaki 2006] Niittymaki, J.; Mattila, P.; Renkonen, R. Differential gene expression of GDP-L-fucose-synthesizing enzymes, GDP-fucose transporter and fucosyltransferase VII (2006), APMIS, 114, 539-548.
[Satoh 2005] Satoh, T.; Kanai, Y.; Wu, M.; Yokozeki, H.; Kannagi, R.; Lowe, J.B.; Nishioka, K. Synthesis of alpha(1,3) fucosyltransferases IV- and VII-dependent eosinophil selectin ligand and recruitment to the skin (2005), Am. J. Pathol., 167, 787-796.
[Rendic 2007a] Rendic, D.; Klaudiny, J.; Stemmer, U.; Schmidt, J.; Paschinger, K.; Wilson, I.B. Towards abolition of immunogenic structures in insect cells: characterization of a honey-bee (Apis mellifera) multi-gene family reveals both an allergy-related core alpha1,3-fucosyltransferase and the first insect Lewis-histo-blood-group-related antigen-s [erratum: Biochem. J., 402; 603 (2007)] (2007), Biochem. J., 402, 105-115.
[Rendic 2007b] Rendic, D.; Klaudiny, J.; Stemmer, U.; Schmidt, J.; Paschinger, K.; Wilson, I.B. Towards abolition of immunogenic structures in insect cells: characterization of a honey-bee (Apis mellifera) multi-gene family reveals both an allergy-related core alpha1,3-fucosyltransferase and the first insect Lewis-histo-blood-group-related antigen-synthesizing enzyme (2007), Biochem. J., 402, 603.
[Azuma 2007] Azuma, Y.; Kurusu, Y.; Sato, H.; Higai, K.; Matsumoto, K. Increased expression of Lewis X and Y antigens on the cell surface and FUT 4 mRNA during granzyme B-induced Jurkat cell apoptosis (2007), Biol. Pharm. Bull., 30, 655-660.
[Laeubli 2006] Laeubli, H.; Stevenson, J.L.; Varki, A.; Varki, N.M.; Borsig, L. L-selectin facilitation of metastasis involves temporal induction of Fut7-dependent ligands at sites of tumor cell arrest (2006), Cancer Res., 66, 1536-1542.
[Salo 2005] Salo, H.; Sievi, E.; Suntio, T.; Mecklin, M.; Mattila, P.; Renkonen, R.; Makarow, M. Co-expression of two mammalian glycosyltransferases in the yeast cell wall allows synthesis of sLex (2005), FEMS Yeast Res., 5, 341-350.
[Hiraoka 2007] Hiraoka, N.; Petryniak, B.; Kawashima, H.; Mitoma, J.; Akama, T.O.; Fukuda, M.N.; Lowe, J.B.; Fukuda, M. Significant decrease in alpha1,3-linked fucose in association with increase in 6-sulfated N-acetylglucosamine in peripheral lymph node addressin of FucT-VII-deficient mice exhibiting diminished lymphocyte homing (2007), Glycobiology, 17, 277-293.
[Piccio 2005] Piccio, L.; Rossi, B.; Colantonio, L.; Grenningloh, R.; Gho, A.; Ottoboni, L.; Homeister, J.W.; Scarpini, E.; Martinello, M.; Laudanna, C.; DAmbrosio, D.; Lowe, J.B.; Constantin, G. Efficient recruitment of lymphocytes in inflamed brain venules requires expression of cutaneous lymphocyte antigen and fucosyltransferase-VII (2005), J. Immunol., 174, 5805-5813.
[Ma 2006] Ma, B.; Audette, G.F.; Lin, S.; Palcic, M.M.; Hazes, B.; Taylor, D.E. Purification, kinetic characterization, and mapping of the minimal catalytic domain and the key polar goups of Helicobacter pylori alpha-(1,3/1,4)-fucosyltransferases (2006), J. Biol. Chem., 281, 6385-6394.
[Münster 2006] Münster, J.; Ziegelmüller, P.; Spillner, E.; Bredehorst, R. High level expression of monomeric and dimeric human alpha1,3-fucosyltransferase V (2006), J. Biotechnol., 121, 448-457.
[Petit 2006] Petit, D.; Maftah, A.; Julien, R.; Petit, J.M. En bloc duplications, mutation rates, and densities of amino acid changes clarify the evolution of vertebrate alpha-1,3/4-fucosyltransferases (2006), J. Mol. Evol., 63, 353-364.
[Brito 2007a] Brito, C.; Gouveia, R.; Costa, J. Stable expression of an active soluble recombinant form of human fucosyltransferase IX in Spodoptera frugiperda Sf9 cells (2007), Biotechnol. Lett., 29, 1623-1630.
[Nguyen 2007] Nguyen, K.; van Die, I.; Grundahl, K.M.; Kawar, Z.S.; Cummings, R.D. Molecular cloning and characterization of the Caenorhabditis elegans alpha1,3-fucosyltransferase family (2007), Glycobiology, 17, 586-599.
[Yang 2007] Yang, X.; Zhang, Z.; Jia, S.; Liu, Y.; Wang, X.; Yan, Q. Overexpression of fucosyltransferase IV in A431 cell line increases cell proliferation (2007), Int. J. Biochem. Cell Biol., 39, 1722-1730.
[Moriguchi 2007] Moriguchi, K.; Takemoto, T.; Aoki, T.; Nakakita, S.; Natsuka, S.; Hase, S. Free oligosaccharides with Lewis x structure expressed in the segmentation period of zebrafish embryo (2007), J. Biochem., 142, 213-227.
[Brito 2007b] Brito, C.; Escrevente, C.; Reis, C.A.; Lee, V.M.; Trojanowski, J.Q.; Costa, J. Increased levels of fucosyltransferase IX and carbohydrate Lewis(x) adhesion determinant in human NT2N neurons (2007), J. Neurosci. Res., 85, 1260-1270.
[Ahsen 2008] Ahsen, O.; Voigtmann, U.; Klotz, M.; Nifantiev, N.; Schottelius, A.; Ernst, A.; Mueller-Tiemann, B.; Parczyk, K. A miniaturized high-throughput screening assay for fucosyltransferase VII (2008), Anal. Biochem., 372, 96-105.
[Groux-Degroote 2008] Groux-Degroote, S.; Krzewinski-Recchi, M.A.; Cazet, A.; Vincent, A.; Lehoux, S.; Lafitte, J.J.; Van Seuningen, I.; Delannoy, P. IL-6 and IL-8 increase the expression of glycosyltransferases and sulfotransferases involved in the biosynthesis of sialylated and/or sulfated Lewisx epitopes in the human bronchial mucosa (2008), Biochem. J., 410, 213-223.
[Brito 2008] Brito, C.; Kandzia, S.; Graca, T.; Conradt, H.S.; Costa, J. Human fucosyltransferase IX: specificity towards N-linked glycoproteins and relevance of the cytoplasmic domain in intra-Golgi localization (2008), Biochimie, 90, 1279-1290.
[Maeda 2008] Maeda, T.; Nishimura, S. FRET-based direct and continuous monitoring of human fucosyltransferases activity: an efficient synthesis of versatile GDP-L-fucose derivatives from abundant D-galactose (2008), Chemistry, 14, 478-487.
[Wang 2007] Wang, H.; Wang, Q.Y.; Zhang, Y.; Shen, Z.H.; Chen, H.L. Alpha1,3 Fucosyltransferase-VII modifies the susceptibility of apoptosis induced by ultraviolet and retinoic acid in human hepatocarcinoma cells (2007), Glycoconj. J., 24, 207-220.
[Lin 2008] Lin, C.H.; Lin, C.W.; Khoo, K.H. Proteomic identification of specific glycosyltransferases functionally implicated for the biosynthesis of a targeted glyco-epitope (2008), Proteomics, 8, 475-483.
[Gitlin 2009] Gitlin, J.M.; Homeister, J.W.; Bulgrien, J.; Counselman, J.; Curtiss, L.K.; Lowe, J.B.; Boisvert, W.A. Disruption of tissue-specific fucosyltransferase VII, an enzyme necessary for selectin ligand synthesis, suppresses atherosclerosis in mice (2009), Am. J. Pathol., 174, 343-350.
[Rouwendal 2009] Rouwendal, G.J.; Florack, D.E.; Hesselink, T.; Cordewener, J.H.; Helsper, J.P.; Bosch, D. Synthesis of Lewis X epitopes on plant N-glycans (2009), Carbohydr. Res., 344, 1487-1493.
[Stacke 2010] Stacke, C.; Ziegelmueller, P.; Hahn, U. Comparison of expression systems for human fucosyltransferase IX (2010), Eur. J. Cell Biol., 89, 35-38.
[Norden 2009] Norden, R.; Nystroem, K.; Olofsson, S. Activation of host antiviral RNA-sensing factors necessary for herpes simplex virus type 1-activated transcription of host cell fucosyltransferase genes FUT3, FUT5, and FUT6 and subsequent expression of sLe(x) in virus-infected cells (2009), Glycobiology, 19, 776-788.
[Wang 2008] Wang, Q.Y.; Zhang, Y.; Shen, Z.H.; Chen, H.L. alpha1,3 fucosyltransferase-VII up-regulates the mRNA of alpha5 integrin and its biological function (2008), J. Cell. Biochem., 104, 2078-2090.
[Wang 2009] Wang, W.; Hu, T.; Frantom, P.A.; Zheng, T.; Gerwe, B.; Del Amo, D.S.; Garret, S.; Seidel, R.D.; Wu, P. Chemoenzymatic synthesis of GDP-L-fucose and the Lewis X glycan derivatives (2009), Proc. Natl. Acad. Sci. USA, 106, 16096-16101.
[Ponnampalam 2008] Ponnampalam, A.P.; Rogers, P.A. Expression and regulation of fucosyltransferase 4 in human endometrium (2008), Reproduction, 136, 117-123.
[Guo 2012] Guo, Q.; Guo, B.; Wang, Y.; Wu, J.; Jiang, W.; Zhao, S.; Qiao, S.; Wu, Y. Functional analysis of alpha1,3/4-fucosyltransferase VI in human hepatocellular carcinoma cells (2012), Biochem. Biophys. Res. Commun., 417, 311-317.
[Laporte 2012] Laporte, B.; Petit, D.; Rocha, D.; Boussaha, M.; Grohs, C.; Maftah, A.; Petit, J. Characterization of bovine FUT7 furthers understanding of FUT7 evolution in mammals (2012), BMC Genet., 13, 74.
[Seelhorst 2013] Seelhorst, K.; Stacke, C.; Ziegelmueller, P.; Hahn, U. N-Glycosylations of human alpha1,3-fucosyltransferase IX are required for full enzyme activity (2013), Glycobiology, 23, 559-567.
[Li 2010] Li, W.; Zhang, W.; Luo, J.; Cao, A.; Zhang, Y.; Huang, D.; Sheng, W.; Cai, S.; Li, J. Alpha1,3 Fucosyltransferase VII plays a role in colorectal carcinoma metastases by promoting the carbohydration of glycoprotein CD24 (2010), Oncol. Rep., 23, 1609-1617.
[Choi 2016a] Choi, Y.H.; Kim, J.H.; Park, B.S.; Kim, B.G. Solubilization and iterative saturation mutagenesis of alpha1,3-fucosyltransferase from Helicobacter pylori to enhance its catalytic efficiency (2016), Biotechnol. Bioeng., 113, 1666-1675.
[Lee 2013] Lee, J.; Pandey, R.; Kim, D.; Sohng, J. Cloning and functional characterization of an alpha-1,3-fucosyltransferase from Bacteroides fragilis (2013), Biotechnol. Bioprocess Eng., 18, 843-849.
[Yang 2013] Yang, X.; Liu, S.; Yan, Q. Role of fucosyltransferase IV in epithelial-mesenchymal transition in breast cancer cells (2013), Cell Death Dis., 4, e735.
[Mickum 2016] Mickum, M.L.; Rojsajjakul, T.; Yu, Y.; Cummings, R.D. Schistosoma mansoni alpha1,3-fucosyltransferase-F generates the Lewis X antigen (2016), Glycobiology, 26, 270-285.
[Kumar 2013] Kumar, A.; Torii, T.; Ishino, Y.; Muraoka, D.; Yoshimura, T.; Togayachi, A.; Narimatsu, H.; Ikenaka, K.; Hitoshi, S. The Lewis X-related alpha1,3-fucosyltransferase, Fut10, is required for the maintenance of stem cell populations (2013), J. Biol. Chem., 288, 28859-28868.
[Ebel 2014] Ebel, M.E.; Kansas, G.S. Defining the functional boundaries of the murine alpha1,3-fucosyltransferase Fut7 reveals a remarkably compact locus (2014), J. Biol. Chem., 289, 6341-6349.
[Choi 2016b] Choi, Y.H.; Kim, J.H.; Park, B.S.; Kim, B.G. Solubilization and Iterative Saturation Mutagenesis of alpha1,3-fucosyltransferase from Helicobacter pylori to enhance its catalytic efficiency (2016), Biotechnol. Bioeng., 113, 1666-1675 .
[Jung 2019] Jung, S.; Park, Y.; Seo, J. Production of 3-fucosyllactose in engineered Escherichia coli with alpha-1,3-fucosyltransferase from Helicobacter pylori (2019), Biotechnol. J., 14, 1800498 .
[Bai 2019] Bai, J.; Wu, Z.; Sugiarto, G.; Gadi, M.R.; Yu, H.; Li, Y.; Xiao, C.; Ngo, A.; Zhao, B.; Chen, X.; Guan, W. Biochemical characterization of Helicobacter pylori alpha1-3-fucosyltransferase and its application in the synthesis of fucosylated human milk oligosaccharides (2019), Carbohydr. Res., 480, 1-6 .
[Seelhorst 2015] Seelhorst, K.; Pahnke, K.; Meier, C.; Hahn, U. Tagging glycoproteins with fluorescently labeled GDP-fucoses by Using alpha1,3-fucosyltransferases (2015), ChemBioChem, 16, 1919-1924 .
[Li 2018] Li, D.; Sun, H.; Bai, G.; Wang, W.; Liu, M.; Bao, Z.; Li, J.; Liu, H. alpha-1,3-Fucosyltransferase-VII siRNA inhibits the expression of SLex and hepatocarcinoma cell proliferation (2018), Int. J. Mol. Med., 42, 2700-2708 .
[Zhang 2018] Zhang, J.; Ju, N.; Yang, X; Chen, L.; Yu, C. The alpha1,3-fucosyltransferase FUT7 regulates IL-1beta-induced monocyte-endothelial adhesion via fucosylation of endomucin (2018), Life Sci., 192, 231-237 .
[Pedersen 2017] Pedersen, C.T.; Loke, I.; Lorentzen, A.; Wolf, S.; Kamble, M.; Kristensen, S.K.; Munch, D.; Radutoiu, S.; Spillner, E.; Roepstorff, P.; Thaysen-Andersen, M.; Stougaard, J.; Dam, S. N-glycan maturation mutants in Lotus japonicus for basic and applied glycoprotein research (2017), Plant J., 91, 394-407 .